Organism: Rhizobium sp. NGR234
Source: RegPrecise 3
Regulator type: RNA regulatory element
Size: 1 genes in 1 operons
Method: comparative genomics reconstruction; positions are relative to the first gene's start codon

Regulated operons:
- ribH2. Element: CGCGTTCTCAGGGCG... at -252 (score 97.8). Genes: ribH2 (NGR_c21540): 6,7-dimethyl-8-ribityllumazine synthase (EC 2.5.1.9).

Regulon: FMN regulon
Biological process: Riboflavin biosynthesis
Effector: Flavin mononucleotide
Regulator family: RF00050
Regulog: FMN - Rhizobiales
